Reaction: H2O + O2 + Isovanillin <-> H2O2 + Isovanillic acid (SABIO-RK)
MetaNetX Reaction: MNXR172071

Oryctolagus cuniculus: aldehyde oxidase (EC 1.2.3.1), AOX1 (P80456). Source: In vitro oxidation of famciclovir and 6-deoxypenciclovir by aldehyde oxidase from human, guinea pig, rabbit, and rat liver (PMID 9224775).
  H2O + Isovanillin + O2 => Isovanillic acid + H2O2; tissue liver; rate law Michaelis-Menten; pH 7, 37 °C; Vmax 3.517e-06 mol s^-1 g^-1, Km(Isovanillin) 4.5e-05 M